MNXR172103: versatile peroxidase

Reaction: H2O2 + 2-methoxyhydroquinone = Acceptor + 2 H2O
Not balanced or not checked.
EC numbers: 1.11.1.16 (versatile peroxidase)

The same reaction in each source database:
- SABIO-RK 14207: H2O2 + Methoxyhydroquinone = 2 H2O + Oxidized donor
